Reaction: (9Z,12Z)-octadecadienoate + a reduced two electron carrier + O2 = (9Z,12Z,15Z)-octadecatrienoate + Acceptor + 2 H2O
Not balanced or not checked.
Compounds:
- (9Z,12Z)-octadecadienoate (MNXM1108069; chebi:30245), C18H31O2, charge -1, SMILES CCCCC/C=C\C/C=C\CCCCCCCC(=O)[O-]
- a reduced two electron carrier (MNXM36; metacycM:Donor-H2), H4*, charge 0, SMILES [H][*]([H])([H])[H]
- O2 (MNXM735438; chebi:15379), O2, charge 0, SMILES O=O
- (9Z,12Z,15Z)-octadecatrienoate (MNXM1108303; chebi:32387), C18H29O2, charge -1, SMILES CC/C=C\C/C=C\C/C=C\CCCCCCCC(=O)[O-]
- Acceptor (MNXM8975; keggC:C00028)
- H2O (WATER; mnx:WATER), H2O, charge 0, SMILES [H]O[H]

The same reaction in each source database:
- ModelSEED: O2 + Linoleate + Donor-H2 = 2 H2O + Linolenate + Acceptor

Names: RXN-12766.c; RXN-12766.d

Source identifiers: ModelSEED rxn23165, ModelSEED rxn23166
MetaNetX MNXR176495
